MNXR188212: 3-hydroxyacyl-CoA dehydrogenase (3-oxooctadecanoyl-CoA), peroxisomal

Reaction: NADH + 3-oxooctadecanoyl-CoA + H(+) = (3S)-hydroxyoctadecanoyl-CoA + NAD(+)
Mass and charge balanced.
Compounds:
- NADH (MNXM10; chebi:57945), C21H27N7O14P2, charge -2, SMILES NC(=O)C1=CN([C@@H]2O[C@H](COP(=O)([O-])OP(=O)([O-])OC[C@H]3O[C@@H](N4C=NC5=C4N=CN=C5N)[C@H](O)[C@@H]3O)[C@@H](O)[C@H]2O)C=CC1
- 3-oxooctadecanoyl-CoA (MNXM1104572; chebi:71407), C39H64N7O18P3S, charge -4, SMILES CCCCCCCCCCCCCCCC(=O)CC(=O)SCCNC(=O)CCNC(=O)[C@H](O)C(C)(C)COP(=O)([O-])OP(=O)([O-])OC[C@H]1O[C@@H](N2C=NC3=C2N=CN=C3N)[C@H](O)[C@@H]1OP(=O)([O-])[O-]
- H(+) (MNXM1; mnx:PROTON), H, charge 1, SMILES [H+]
- (3S)-hydroxyoctadecanoyl-CoA (MNXM1103315; chebi:87561), C39H66N7O18P3S, charge -4, SMILES CCCCCCCCCCCCCCC[C@H](O)CC(=O)SCCNC(=O)CCNC(=O)[C@H](O)C(C)(C)COP(=O)([O-])OP(=O)([O-])OC[C@H]1O[C@@H](N2C=NC3=C2N=CN=C3N)[C@H](O)[C@@H]1OP(=O)([O-])[O-]
- NAD(+) (MNXM8; chebi:57540), C21H26N7O14P2, charge -1, SMILES NC(=O)C1=CC=C[N+]([C@@H]2O[C@H](COP(=O)([O-])OP(=O)([O-])OC[C@H]3O[C@@H](N4C=NC5=C4N=CN=C5N)[C@H](O)[C@@H]3O)[C@@H](O)[C@H]2O)=C1
EC numbers: 1.1.1.35 (3-hydroxyacyl-CoA dehydrogenase)

The same reaction in each source database:
- BiGG HACD8 (3-hydroxyacyl-CoA dehydrogenase (3-oxooctadecanoyl-CoA), peroxisomal): (S)-3-Hydroxyoctadecanoyl-CoA + Nicotinamide adenine dinucleotide = 3-Oxooctadecanoyl-CoA + H+ + Nicotinamide adenine dinucleotide - reduced
- BiGG HACD8i (3-hydroxyacyl-CoA dehydrogenase (3-oxooctadecanoyl-CoA)): 3-Oxooctadecanoyl-CoA + H+ + Nicotinamide adenine dinucleotide - reduced = (S)-3-Hydroxyoctadecanoyl-CoA + Nicotinamide adenine dinucleotide
- BiGG HACD8p (3 hydroxyacyl CoA dehydrogenase 3 oxooctadecanoyl CoA peroxisomal): (S)-3-Hydroxyoctadecanoyl-CoA + Nicotinamide adenine dinucleotide = 3-Oxooctadecanoyl-CoA + H+ + Nicotinamide adenine dinucleotide - reduced
- BiGG HADH180_m (3-hydroxacyl-CoA dehydrogenase (18:0)): H+ + Nicotinamide adenine dinucleotide - reduced + 3-Oxooctadecanoyl-CoA = Nicotinamide adenine dinucleotide + (S)-3-Hydroxyoctadecanoyl-CoA
- Rhea 78739: (3S)-hydroxyoctadecanoyl-CoA + NAD(+) = 3-oxooctadecanoyl-CoA + NADH + H(+)
- ModelSEED rxn08700 (3-hydroxyacyl-CoA dehydrogenase (3-oxooctadecanoyl-CoA); HACD8i): NAD + (S)-3-Hydroxyoctadecanoyl-CoA = NADH + H+ + 3-Oxostearoyl-CoA
- ModelSEED rxn20476 (3-hydroxyacyl-CoA dehydrogenase (3-oxooctadecanoyl-CoA), peroxisomal; 3-hydroxyacyl-CoA dehydrogenase (3-oxooctadecanoyl-CoA); HACD8p): NADH + H+ + 3-Oxostearoyl-CoA = NAD + (S)-3-Hydroxyoctadecanoyl-CoA
